Pain, Burning
Organism: Homo sapiens
Source: DisGeNet, disease

Members (49):
ADM, AKT1, ALB, AQP1, AVP, BDKRB1, BDKRB2, CACNA2D1, CNR1, COMT, CRH, CSF2, CSF3, DISC1, DRD2, EDN1, GCH1, GRIN1, HCRT, HGF, HOXD1, HRH1, HTR1A, HTR3B, HTR7, IFNA2, IL1RN, IL2, KNG1, NPPA, NPPB, NPR1, NRG1, NTSR1, OPRK1, OXT, PDYN, PENK, PLCB1, PNOC, POMC, PROKR1, SLC9A1, TAC1, TNF, TRH, TRPA1, TRPV1, VIP